Pathway figure: Intracellular sugar-responsive gene regulatory network
Paper: Regulation of Carbohydrate Energy Metabolism in Drosophila melanogaster. Jaakko Mattila, et al. Genetics. 2017 Dec;207(4):1231-1253. PMC5714444, F1
Possible Homo sapiens genes, matched automatically to the figure's text: SIRT1, SIK3, CLOCK

Caption: Intracellular sugar-responsive gene regulatory network. The main regulators of sugar-responsive gene expression are the heterodimeric bHLH-Zip transcription factors Mondo and Mlx. Mondo-Mlx has a direct role in regulating gene expression programs, which are essential in glucose and fatty acid metabolism. In addition, Mondo-Mlx activates the transcription of a second tier of transcriptional regulators, including Sugarbabe and Cabut as well as other regulatory proteins such as protein kinase SIK3. In parallel, glucose regulates indirectly, through the generation of fatty acids and NAD+, transcription factor HNF4 and deacetylase Sirt1, respectively. The transcriptome regulated by Mondo-Mlx and HNF4 are partially overlapping. However, how these factors interact is yet unknown. bHLH, basic helix-loop-helix; FA, fatty acid; HNF4, hepatocyte nuclear factor 4; Mlx, Max-like protein X; NAD+, nicotinamide adenine dinucleotide; NADPH, nicotinamide adenine dinucleotide phosphate; OXPHOS, oxidative phosphorylation; PPP, pentose phosphate pathway; SIK3, salt-inducible kinase 3; Sirt1, Sirtuin 1; TCA, tricarboxylic acid cycle.
